# MFS transporter, DHA2 family, vacuolar basic amino acid transporter / multidrug-resistance protein
KEGG ortholog K28668
Symbol: VBA3_5, AZR1, SGE1
